Regulon: T-box(Tyr) regulon
Species: Lactobacillus plantarum WCFS1
Database: RegPrecise 3
Biological process: Amino acid metabolism
Effector: Tyr-tRNA
Regulator family: RF00230
Regulog: T-box(Tyr) - Lactobacillaceae
Regulator type: RNA regulatory element
Size: 3 genes in 3 operons
Method: comparative genomics reconstruction; positions are relative to the first gene's start codon

Regulated operons:
- tyrS. Element: TTAAAAAGTAGTGAT... at -249 (score 106.1). Genes: tyrS (lp_2807): Tyrosyl-tRNA synthetase (EC 6.1.1.1) ## cluster 1.
- tyrT. Element: TAACTGTACGATAAC... at -362 (score 76.1). Genes: tyrT (lp_3338): Predicted tyrosine transporter, NhaC family.
- tyrT. Element: ATAACGAACGATAAT... at -340 (score 65.3). Genes: tyrT (lp_0192): Predicted tyrosine transporter, NhaC family.
